Ortholog: tripartite motif family-like protein 1
KEGG ortholog K12038
Symbol: TRIML1

Functional classification:
KEGG Orthology (KO) > Not Included in Pathway or Brite > Unclassified: genetic information processing > Others

Genes in model organisms:
Homo sapiens (human): TRIML1
Mus musculus (house mouse): Triml1
Rattus norvegicus (rat): Triml1

References:
Tian L et al. Characterization and potential function of a novel pre-implantation embryo-specific RING finger protein: TRIML1. Mol Reprod Dev 76:656-64 (2009) PMID:19156909
